# Uggt1, UDP-glucose glycoprotein glucosyltransferase 1 (Rattus norvegicus)

Lipid-related gene in the LIPID MAPS Proteome Database (LMP012938). Gene ID 171129. UniProt Q9JLA3.

Synonyms: UGT1; Uggt; rUGT1; Ugcgl1;
Alternate names: UDP-glucose:glycoprotein glucosyltransferase 1; RUGT; UDP--Glc:glycoprotein glucosyltransferase; UDP-glucose ceramide glucosyltransferase-like 1; UDP-glucose glycoprotein: glucosyltransferase UGGT;
Map Location: 9q21
EC Number: 2.4.1.-
Summary: enzyme that catalyzes the addition of a glucose residue from UDP-glucose to an N -linked Man(9)GlcNAc(2)oligosaccharide [RGD, Feb 2006]
Biophysicochemical Properties: Kinetic parameters: KM=44 uM for UDP-glucose (in the presence of 0.5 uM denatured acid phosphatase) {ECO:0000269 PubMed:10764828, ECO:0000269 PubMed:1533626}; Vmax=34 pmol/h/mg enzyme toward UDP-glucose (in the presence of 0.5 uM denatured acid phosphatase) {ECO:0000269 PubMed:10764828, ECO:0000269 PubMed:1533626}; pH dependence: Optimum pH is 7.6-8.0. {ECO:0000269 PubMed:10764828, ECO:0000269 PubMed:1533626};
Cofactor: Name=Ca(2+); Xref=ChEBI:CHEBI:29108; Evidence= ;
Function: Recognizes glycoproteins with minor folding defects. Reglucosylates single N-glycans near the misfolded part of the protein, thus providing quality control for protein folding in the endoplasmic reticulum. Reglucosylated proteins are recognized by calreticulin for recycling to the endoplasmic reticulum and refolding or degradation. {ECO:0000269 PubMed:10764828, ECO:0000269 PubMed:14730348, ECO:0000269 PubMed:15861139}.
Pathway: Protein modification; protein glycosylation.
Similarity: Belongs to the glycosyltransferase 8 family
Subcellular Location: Endoplasmic reticulum lumen {ECO:0000255 PROSITE-ProRule:PRU10138, ECO:0000269 PubMed:11535823}. Endoplasmic reticulum-Golgi intermediate compartment {ECO:0000255 PROSITE-ProRule:PRU10138, ECO:0000269 PubMed:11535823}.
Subunit: Monomer as well as in a tight complex with SEP15. Interacts with METTL23 (By similarity)
KEGG pathways: Protein processing in endoplasmic reticulum
Reactome pathways: Asparagine N-linked glycosylation; Calnexin/calreticulin cycle; ER Quality Control Compartment (ERQC); Metabolism of proteins; N-glycan trimming in the ER and Calnexin/Calreticulin cycle; Post-translational protein modification
GO function: UDP-glucose:glycoprotein glucosyltransferase activity (IDA); unfolded protein binding (IDA)
GO process: 'de novo' posttranslational protein folding (TAS); protein folding (TAS); protein glycosylation (IEA); UDP-glucosylation (IDA)
GO component: endoplasmic reticulum (TAS); endoplasmic reticulum-Golgi intermediate compartment (IDA); endoplasmic reticulum lumen (IDA); extracellular vesicular exosome (IEA)
Domains: Nucleotide-diphospho-sugar transferases; UDP-glucose:Glycoprotein Glucosyltransferase